Pathway figure: MDM2-p53 Pathway in Hepatocellular Carcinoma
Paper: MDM2-p53 Pathway in Hepatocellular Carcinoma. Xuan Meng, et al. Cancer Res. ;74(24):7161-7167. PMC4504428, F2
Possible Homo sapiens genes, matched automatically to the figure's text: NDUFA13, SRF, KLF6, MDM2, SIRT3, ING1

Caption: In normal tissues the expression of MDM2 and p53 are balanced; whereas in HCC cells the balance is disrupted, where the expression of MDM2 can be high and p53 can be low. This imbalance can be attained through the higher expression of SRF, Enigma Lim, HBx and PRL-1 in combination with lower expression of KLF6, Sirt3, and ING1. Furthermore, up-regulation of rRNA synthesis can inhibit p53 due to reduced ribosomal protein availability for MDM2 binding. (Larger shapes depict higher expression of the indicated proteins and thicker lines depict up-regulation of indicated pathways.)
